# The Amino Acid/Auxin Permease (AAAP) Family (TC 2.A.18) (part 2 of 2)

Transporter Classification Database family. Class 2: Electrochemical Potential-driven Transporters; subclass 2.A: Porters (uniporters, symporters, antiporters). Superfamily: APC Superfamily. 72 transport systems.

2.A.18.6.13  Sodium-coupled neutral amino acid transporter 7, SNAT7. Transports L-glutamine in excitatory neurons (but not astrocytes) as the preferred substrate, particularly at synapses, but also transports L-glutamate and other amino acids with polar side chains such as L-histidine and L-alanine (Hägglund et al. 2011). N6-methyladenosine modification of SLC38A7 promotes cell migration, invasion, oxidative phosphorylation, and mitochondrial function in gastric cancer (Hua et al. 2024).
Example: SLC38A7 of Homo sapiens [Animals]
Substrates: L-glutamate(1-), alpha-amino acid, L-glutamine, L-alanine, L-histidine
Protein: SLC38A7 (Q9NVC3) - Sodium-coupled neutral amino acid transporter 7 - Homo sapiens (Human) - 11 TMS - Membrane / Multi-pass membrane protein
PMIDs: 14702039, 15489334
Pfam: PF01490

2.A.18.6.14  Sodium-coupled neutral amino acid transporter 1 (Amino acid transporter A1; SLC38A1; SNAT1; N-system amino acid transporter 2; Solute carrier family 38 member 1; System A amino acid transporter 1; System N amino acid transporter 1). When overexpressed, it causes Rett syndrome (RTT), an autism spectrum disorder caused by loss-of-function mutations in the gene encoding MeCP2, an epigenetic modulator (transcriptional repressor) of SLC38A1, which encodes a major glutamine transporter (SNAT1). Because glutamine is mainly metabolized in the mitochondria where it is used as an energy substrate and a precursor for glutamate production, SNAT1 overexpression in MeCP2-deficient microglia impairs glutamine homeostasis, resulting in mitochondrial dysfunction as well as microglial neurotoxicity because of glutamate overproduction (Perez et al. 2014).
Example: SLC38A1 of Homo sapiens [Animals]
Substrates: alpha-amino acid
Protein: SLC38A1 (Q9H2H9) - Sodium-coupled neutral amino acid symporter 1 - Homo sapiens (Human) - 12 TMS - Cell membrane / Multi-pass membrane protein
PMIDs: 10891391, 14702039, 16303743, 15489334, 12388062, 15054072, 16148032, 17081983, 16583402, 18691976, 18669648, 19369195
Pfam: PF01490

2.A.18.6.15  Neutral amino acid transporter 5 (Solute carrier family 38 member 5, SNAT5) (System N transporter 2, SN2). Transports glutamine, histidine and glycine as well as other amino acids. Present in glial cells where it probably functions in neurotransmitter clearance from synapses (Rodríguez et al. 2014). May also take up cisplatin (Girardi et al. 2020). SLC38A5 is a metabolic regulator of retinal angiogenesis by controlling amino acid nutrient uptake and homeostasis in endothelial cells (Wang et al. 2022). SLC38A5/SNAT5 is a system N transporter that can mediate net inward or outward transmembrane fluxes of neutral amino acids coupled with Na+ (symport) and H+ (antiport). Its preferential substrates are amino acids with side chains containing amide (glutamine, and asparagine) or imidazole (histidine) groups, but also serine, glycine and alanine are transported by the carrier. Expressed in the pancreas, intestinal tract, brain, liver, bone marrow, and placenta, it is regulated at mRNA and protein levels by mTORC1 and WNT/beta-catenin pathways, and it is sensitive to pH, nutritional stress, inflammation, and hypoxia. SNAT5 expression has been found to be altered in pathological conditions such as chronic inflammatory diseases, gestational complications, chronic metabolic acidosis and malnutrition. Growing experimental evidence shows that SNAT5 is overexpressed in several types of cancer cells. Moreover, recently published results indicate that SNAT5 expression in stromal cells can support the metabolic exchanges occurring in the tumor microenvironment of asparagine-auxotroph tumors. Taurino et al. 2023 reviewed the functional roles of the SNAT5 transporter in pathophysiology, and they propose that, due to its peculiar operational and regulatory features, SNAT5 plays pro-cancer roles when expressed either in neoplastic or in stromal cells ofglutamine-auxotroph tumors.
Example: SLC38A5 of Homo sapiens [Animals]
Substrates: D-threonine, D-asparagine, alpha-amino acid, glycine, alanine, glutamine, serine, histidine
Protein: SLC38A5 (Q8WUX1) - Sodium-coupled neutral amino acid transporter 5 - Homo sapiens (Human) - 11 TMS - Cell membrane / Multi-pass membrane protein
PMIDs: 11243884, 15498874, 14702039, 15772651, 15489334
Pfam: PF01490

2.A.18.6.16  Sodium-coupled amino acid transporter 10, SNAT10. Expressed in several endocrine organs (Sundberg et al. 2008). Transports glutamine, glutamate and aspartate in neuronal and astrocytic cells (Hellsten et al. 2017).
Example: SLC38A10 of Homo sapiens [Animals]
Substrates: L-aspartate(1-), L-glutamate(1-), alpha-amino acid, L-glutamine
Protein: SLC38A10 (Q9HBR0) - Solute carrier family 38 member 10 - Homo sapiens (Human) - 9 TMS - Membrane / Multi-pass membrane protein
PMIDs: 14702039, 16625196, 15489334, 15498874
Pfam: PF01490

2.A.18.6.17  Sodium-coupled neutral amino acid transporter 4 (Amino acid transporter A3) (Na(+)-coupled neutral amino acid transporter 4) (Solute carrier family 38 member 4) (System A amino acid transporter 3) (System N amino acid transporter 3)AnimalsSLC38A4 of Homo sapiens
Substrates: alpha-amino acid
Protein: SLC38A4 (Q969I6) - Sodium-coupled neutral amino acid transporter 4 - Homo sapiens (Human) - 11 TMS - Cell membrane / Multi-pass membrane protein
PMIDs: 11342143, 11414754, 14702039, 15489334, 12845534, 16148032, 21917917
Pfam: PF01490

2.A.18.6.18  Putative sodium-coupled neutral amino acid transporter 11, SNAT11 (Forde et al. 2014).
Example: SLC38A11 of Homo sapiens [Animals]
Substrates: alpha-amino acid
Protein: SLC38A11 (Q08AI6) - Putative sodium-coupled neutral amino acid transporter 11 - Homo sapiens (Human) - 10 TMS - Membrane / Multi-pass membrane protein
PMIDs: 14702039, 15815621, 15489334
Pfam: PF01490

2.A.18.6.19  Vacuolar amino acid transporter 7FungiAVT7 of Saccharomyces cerevisiae
Substrates: alpha-amino acid
Protein: AVT7 (P40501) - Vacuolar amino acid transporter 7 - Saccharomyces cerevisiae (strain ATCC 204508 / S288c) (Baker's yeast) - 10 TMS - Vacuole membrane / Multi-pass membrane protein
PMIDs: 9169870, 11274162, 14562106, 16847258
Pfam: PF01490

2.A.18.6.20  Vacuolar amino acid transporter 2FungiAVT2 of Saccharomyces cerevisiae
Substrates: alpha-amino acid
Protein: AVT2 (P39981) - Vacuolar amino acid transporter 2 - Saccharomyces cerevisiae (strain ATCC 204508 / S288c) (Baker's yeast) - 11 TMS - Vacuole membrane / Multi-pass membrane protein
PMIDs: 9169868, 15905473, 11274162
Pfam: PF01490

2.A.18.6.21  Amino acid transporter 10 of 490 aas and 12 TMSs, AATP10 or AAT4.1. Found to be essential for bloodstream-form Trypanosoma brucei through a genome-wide RNAi screen (Schmidt et al. 2018).
Example: AATP10 of Trypanosoma brucei
Substrates: amino acid
Protein: Tb927.4.4820 (Q583G7) - Amino acid transporter 10, putative - Trypanosoma brucei brucei (strain 927/4 GUTat10.1) - 12 TMS

2.A.18.6.22  Amino acid transporter 17.2, AAT17.2 of 494 aas and 11 TMSs. Found to be essential for bloodstream-form Trypanosoma brucei through a genome-wide RNAi screen (Schmidt et al. 2018).
Example: AAT17.2 of Trypanosoma brucei
Substrates: amino acid
Protein: Tb11.01.7600 (Q381J0) - Amino acid transporter, putative - Trypanosoma brucei brucei (strain 927/4 GUTat10.1) - 11 TMS

2.A.18.6.23  Probable amino acid transporter of 378 aas and 10 TMSs.
Example: aa transporter of Red seabream iridovirus
Protein: BAK14282.1 - probable amino acid transporter - Red seabream iridovirus - 10 TMS

2.A.18.6.24  Uncharacterized putative amino acid transporter of 574 aas and 12 TMSs
Example: UP of Entamoeba histolytica
Protein: C4LTW0 - N-system amino acid transporter 1, putative - Entamoeba histolytica - 11 TMS

2.A.18.6.25  Amino acid (probably hydrophobic amino acids, Leu, Ile, Val, Met) uptake transporter, AAT1, of 606 aas and 12 TMSs (Wunderlich 2022).
Example: AAT1 of Plasmodium falciparum
Substrates: amino acid, methionine, leucine, valine, isoleucine
Protein: AAT1 (C6KTD0) - Putative amino acid transporter AAT1 - Plasmodium falciparum (isolate 3D7) - 12 TMS

2.A.18.7.1  The vacuolar amino acid transporter, AVT3 (catalyzes efflux from yeast vacuoles of large neutral amino acids such as tyr, gln, asn, leu and ile)YeastAVT3 of Saccharomyces cerevisiae
Substrates: alpha-amino acid
Protein: AVT3 (P36062) - Vacuolar amino acid transporter 3 - Saccharomyces cerevisiae (strain ATCC 204508 / S288c) (Baker's yeast) - 11 TMS - Vacuole membrane / Multi-pass membrane protein
PMIDs: 8091859, 8196765, 11274162, 17330950, 17563356, 18407956
Pfam: PF01490

2.A.18.7.2  Vacuolar amino acid transporter 4FungiAVT4 of Saccharomyces cerevisiae
Substrates: alpha-amino acid
Protein: AVT4 (P50944) - Vacuolar amino acid transporter 4 - Saccharomyces cerevisiae (strain ATCC 204508 / S288c) (Baker's yeast) - 11 TMS - Vacuole membrane / Multi-pass membrane protein
PMIDs: 8701612, 9169873, 11274162, 16847258, 17287358, 18407956
Pfam: PF01490

2.A.18.7.3  Vacuolar amino acid transporter 3, Avt3. Catalyzes efflux from vacuoles of large hydrophobic and hydrophilic neutral amino acids, and is required for sporulation.
Example: Avt3 of Schizosaccharomyces pombe [Yeast]
Substrates: alpha-amino acid
Protein: avt3 (Q10074) - Vacuolar amino acid transporter 3 - Schizosaccharomyces pombe (strain 972 / ATCC 24843) (Fission yeast) - 11 TMS - Endoplasmic reticulum membrane / Multi-pass membrane protein
PMIDs: 11859360, 16823372, 18257517, 19778961
Pfam: PF01490

2.A.18.7.4  Proline/alanine transporter of 488 aas and 10 TMSs, AAP24. The first 18 amino acids of the negatively charged N-terminal LdAAP24 tail are required for alanine transport and may facilitate the electrostatic interactions of the entire negatively charged N-terminal tail with the positively charged internal loops in the transmembrane domain. This mechanism may underlie regulation of substrate flux rate for this and other transporters (Schlisselberg et al. 2015).
Example: AAP24 of Leishmania infantum
Substrates: alanine, proline
Protein: A4HUI4 - Putative amino acid transporter - Leishmania infantum - 10 TMS

2.A.18.7.5  Amino acid transporter-6, AAT6 of 488 aas and 11 TMSs. Transports neutral amino acids and the drug, eflornithine (Schmidt et al. 2018). Eflornithine is used in combination with nifurtimox to combat T. brucei disease, and resistance to eflornithine is caused by the deletion or mutation of TbAAT6 which transports eflornithine into the cell (Kasozi et al. 2022).
Example: AAT6 of Trypanosoma brucei
Substrates: amino acid, drug
Protein: Tb927.8.5450 (Q57UL7) - Amino acid transporter, putative - Trypanosoma brucei brucei (strain 927/4 GUTat10.1) - 11 TMS

2.A.18.8.1  The electrogenic, proton-dependent amino acid:H+ symporter, PAT1 or LYAAT-1 (Slc36A1). Catalyzes uptake of L-Gly, L-Ala, L-Pro, γ-amino butyrate, and short chain D-amino acids such as proline and hydroxyproline with an aa/ H+ ratio of 1:1 (found in lysosomes) In humans, this is the iminoglycinuria protein (Boll et al., 2004Miyauchi et al., 2005; Broer, 2008). A disulfide bridge is essential for transport function (Dorn et al., 2009). Transports taurine and β-alanine by H+ symport with low affinity and high capacity across the intestinal brush boarder membrane (Anderson et al., 2009). Exhibits low affinity (Km= 1-10 mM) and transports amino acid-based drugs used to treat epilepsy, schizophrenia, bacterial infections, hyperglycemia and cancer (Thwaites and Anderson, 2011). It is regulated by the Birt-Hogg-Dubé (BHD) syndrome related protein FLCN that has been implicated in the vesicular trafficking processes by interacting with several Rab family GTPases. FLCN binds via its C-terminal DENN-like domain to the recycling transport regulator, Rab11A, and promoted the loading of PAT1 on Rab11A (Zhao et al. 2018).
Example: mPAT1 of Mus musculus (Q8K4D3) [Animals]
Substrates: hydron, gamma-aminobutyric acid, alpha-amino acid
Protein: Slc36a1 (Q8K4D3) - Proton-coupled amino acid transporter 1 - Mus musculus (Mouse) - 11 TMS - Cell membrane / Multi-pass membrane protein
PMIDs: 11959859, 15058382
Pfam: PF01490

2.A.18.8.2  Electrogenic, proton-coupled, amino acid symporter 2 (PAT2; Tramdorin-1; SLC36A2) (transports small amino acids: glycine, alanine and proline; found in the ER, not in lysosomes, of neuronal cells in the brain and spinal cord; it can catalyze bidirectional transport depending on the driving force) (Boll et al., 2004Rubio-Aliaga et al., 2004). SLC36A2 is expressed at the apical surface of the human renal proximal tubule where it functions in the reabsorption of glycine, proline, hydroxyproline and amino acid derivatives with narrower substrate selectivity and higher affinity (Km 0.1-0.7 mM) than SLC36A1. Mutations in SLC36A2 lead to hyperglycinuria and iminoglycinuria.
Example: PAT2 of Mus musculus (AAH44800) [Animals]
Substrates: hydron, alpha-amino acid
Protein: Slc36a2 (Q8BHK3) - Proton-coupled amino acid transporter 2 - Mus musculus (Mouse) - 11 TMS - Cell membrane / Multi-pass membrane protein
PMIDs: 11959859, 12451123, 16141072, 19468303, 15489334, 12809675, 15291811, 14600155, 15058382
Pfam: PF01490

2.A.18.8.3  Amino acid transporter (low capacity, high affinity) and amino acid-dependent signal transduction protein, Pathetic (Path) (Goberdhan et al., 2005)AnimalsPath of Drosophila melanogaster (Q9VT04)
Substrates: alpha-amino acid
Protein: path (Q9VT04) - Proton-coupled amino acid transporter-like protein pathetic - Drosophila melanogaster (Fruit fly) - 9 TMS - Plastid / Multi-pass membrane protein
PMIDs: 10731132, 12537572
Pfam: PF01490

2.A.18.8.4  H+-coupled amino acid transporter-3 (SLC36A3). SLC36A3 is expressed only in testes and has no known function (Thwaites and Anderson 2011).
Example: SLC36A3 of Homo sapiens [Animals]
Substrates: hydron, alpha-amino acid
Protein: SLC36A3 (Q495N2) - Proton-coupled amino acid transporter 3 - Homo sapiens (Human) - 11 TMS - Membrane / Multi-pass membrane protein
PMIDs: 12809675, 14702039, 15489334, 15058382, 17053785
Pfam: PF01490

2.A.18.8.5  H+-coupled amino acid transporter-4; SLC36A4. SLC36A4 is widely distributed and has high-affinity (Km = 2-3 µM) for proline and tryptophan (Thwaites and Anderson 2011). Gut microbiota-derived butyrate may have therapeutic potential in affective disorders characterized by either aberrant serotonergic activity or neuroinflammation due to its role in rescuing the oxidative stress-induced perturbations of tryptophan transport (Rode et al. 2021).
Example: SLC36A4 of Homo sapiens [Animals]
Protein: SLC36A4 (Q6YBV0) - Neutral amino acid uniporter 4 - Homo sapiens (Human) - 11 TMS - Membrane / Multi-pass membrane protein
PMIDs: 14702039, 15489334, 21097500
Pfam: PF01490

2.A.18.8.6  Proton-coupled amino acid transporter 2 (Proton/amino acid transporter 2) (Solute carrier family 36 member 2) (Tramdorin-1)AnimalsSLC36A2 of Homo sapiens
Substrates: hydron, alpha-amino acid
Protein: SLC36A2 (Q495M3) - Proton-coupled amino acid transporter 2 - Homo sapiens (Human) - 11 TMS - Cell membrane / Multi-pass membrane protein
PMIDs: 12809675, 14702039, 15489334, 15058382, 19033659
Pfam: PF01490

2.A.18.8.7  Proton-coupled amino acid transporter 1 (Proton/amino acid transporter 1) (hPAT1 or LYAAT-1) (Solute carrier family 36 member 1). SLC36A1 is expressed at the luminal surface of the small intestine but is also commonly found in lysosomes in many cell types (including neurons), suggesting that it is a multipurpose carrier with distinct roles in different cells including absorption in the small intestine and as an efflux pathway following intralysosomal protein breakdown. SLC36A1 has a relatively low affinity (Km = 1-10 mM) for its substrates, which include zwitterionic amino and imino acids, heterocyclic amino acids and amino acid-based drugs and derivatives used experimentally and/or clinically to treat epilepsy, schizophrenia, bacterial infections, hyperglycaemia and cancer (Thwaites and Anderson 2011). hPAT1 transports the pyridine alkaloids, arecaidine, guvacine and isoguvacine, across the apical membrane of enterocytes and might be responsible for the intestinal absorption of these drug candidates (Voigt et al. 2013).
Example: SLC36A1 of Homo sapiens [Animals]
Substrates: hydron, guvacine, alpha-amino acid, imidic acid, Arecaidine, Isoguvacine, pyrimidines, alkaloid, amino acid derivative
Protein: SLC36A1 (Q7Z2H8) - Proton-coupled amino acid transporter 1 - Homo sapiens (Human) - 10 TMS - Cell membrane / Multi-pass membrane protein
PMIDs: 12809675, 17974005, 15372022, 14702039, 17897319, 19549785
Pfam: PF01490

2.A.18.8.8  Putative amino acid permease F59B2.2WormF59B2.2 of Caenorhabditis elegans
Substrates: alpha-amino acid
Protein: skat-1 (P34479) - Probable amino acid transporter skat-1 - Caenorhabditis elegans - 10 TMS - Membrane / Multi-pass membrane protein
PMIDs: 7906398, 9851916
Pfam: PF01490

2.A.18.8.9  Small, semipolar, amino acid (Ser, Pro, Cys, Ala and Gly) uniporter, NEAAT of 463 aas and 9 - 12 TMSs. It catalyzes electroneutral bidirectional amino acid exchange is response to amino acid concentration gradients (Feng et al. 2019). This transporter is present in thebacteriocyte (symbiosome) membrane which houses the symbiotic bacteria that produce the essential amino acids for the aphid.
Example: NEAAT of Acyrthosiphon pisum (Pea aphid)
Substrates: cysteine, L-proline, glycine, alanine, serine
Protein: J9K7T3 - Aa_trans domain-containing protein - Acyrthosiphon pisum (Pea aphid) - 9 TMS

2.A.18.9.1  Na+-coupled high affinity, lysosomal arginine transporter and sensor, SLC38A9 (561aas; 11 TMSs) (Gu et al. 2017). Also transports many other amino acids with low affinity and specificity (Rebsamen et al. 2015). The rapamycin complex 1 (mTORC1) protein kinase is a master growth regulator that responds to multiple environmental cues. Amino acids stimulate, in a Rag-, Ragulator-, and vacuolar ATPase-dependent fashion, the translocation of mTORC1 to the lysosomal surface, where it interacts with its activator Rheb. Wang et al. 2015 showed that lysosomal SLC38A9 interacts with Rag GTPases and Ragulator in an amino acid-sensitive fashion. SLC38A9 transports arginine, and loss of SLC38A9 represses mTORC1 activation by amino acids, particularly arginine. Overexpression of SLC38A9 or just its Ragulator-binding domain makes mTORC1 signaling insensitive to amino acid starvation but not to Rag activity. Thus, SLC38A9 functions upstream of the Rag GTPases and is probably the arginine sensor for the mTORC1 pathway. Jung et al. 2015 confirmed SLC38A9 to be a Rag-Ragulator complex member, transducing amino acid availability to mTORC1. Lysosomal cholesterol activates TORC1 via an SLC38A9-Niemann-Pick C1 signaling complex (Castellano et al. 2017). The Niemann-Pick C1 (NPC1) protein (TC# 2.A.6.6.1), which regulates cholesterol export from the lysosome, binds to SLC38A9 and inhibits mTORC1 signaling through its sterol transport function (Castellano et al. 2017). Ragulator and SLC38A9 are each unique guanine exchange factors (GEFs) that collectively push the Rag GTPases toward the active state (Shen and Sabatini 2018). Ragulator triggers GTP release from RagC, thus resolving the locked inactivated state of the Rag GTPases. Upon arginine binding, SLC38A9 converts RagA from the GDP- to the GTP-loaded state, and therefore activates the Rag GTPase heterodimer. Thus, Ragulator and SLC38A9 act on the Rag GTPases to activate the mTORC1 pathway in response to nutrient sufficiency.
Example: SLC38A9 of Homo sapiens [Animals]
Substrates: sodium(1+), alpha-amino acid, arginine
Protein: SLC38A9 (Q8NBW4) - Neutral amino acid transporter 9 - Homo sapiens (Human) - 12 TMS - Membrane / Multi-pass membrane protein
Structures: 6WJ2, 6WJ3
PMIDs: 14702039, 15372022, 15489334, 17974005, 17053785
Pfam: PF01490

2.A.18.9.2  SLC38A9 of 549 aas and 111 TMSs. The crystal structure of this lysosomal transporter with arginine bound in the inward facing conformation has been solved (Lei et al. 2018). The bound arginine was locked in a transitional state stabilized by TMS1, which was anchored at the groove between TM5 and TM7. These anchoring interactions were mediated by the highly conserved WNTMM motif in TMS1, and mutations in this motif abolished arginine transport (Lei et al. 2018).
Example: SLC38A9 of Danio rerio (Zebrafish) (Brachydanio rerio)
Substrates: amino acid, arginine
Protein: slc38a9 (Q08BA4) - Neutral amino acid transporter 9 - Danio rerio (Zebrafish) (Brachydanio rerio) - 11 TMS - Lysosome membrane / Multi-pass membrane protein
Structures: 6C08

2.A.18.10.1  Putative amino acid transporter, AAT or TMEM104 of 496 aas and 11 or 12 TMSs.
Example: AAT of Homo sapiens (Q8NE00) [Animals]
Substrates: alpha-amino acid
Protein: SLC38A12 (Q8NE00) - Putative sodium-coupled neutral amino acid transporter 12 - Homo sapiens (Human) - 11 TMS - Membrane / Multi-pass membrane protein
PMIDs: 14702039, 15489334, 17974005, 17081983
Pfam: PF01490

2.A.18.10.2  Putative amino acid transporter, AAT
Example: AAT of Entamoeba histolytica (C4LSN3) [Amoebozoa]
Substrates: alpha-amino acid
Protein: C4LSN3 - Amino acid transporter, putative - Entamoeba histolytica - 11 TMS
PMIDs: 15729342
Pfam: PF01490

2.A.18.10.3  Putative amino acid transporter, AAT
Example: AAT of Giardia intestinalis (C6LXJ3) [Diplomonadida]
Substrates: alpha-amino acid
Protein: C6LXJ3 - Amino acid transporter, putative - Giardia intestinalis ATCC 50581 - 12 TMS
PMIDs: 19696920
Pfam: PF01490

2.A.18.10.4  AAAP homologue
Example: AAAP homologue of Tetrahymena thermophilus [Ciliates]
Protein: TTHERM_00971810 (Q24DJ2) - Putative uncharacterized protein - Tetrahymena thermophila (strain SB210) - 11 TMS